# Valine--tRNA ligase (VARS, UniProt P26640)

Organism: Homo sapiens
EC: 6.1.1.9

## Reactions catalysed
Adenosine triphosphate + L-Valine + tRNA(Val) => Adenosine monophosphate + Pyrophosphate + L-Valyl-tRNA(Val)